# 16-Methoxytabersonine + H2O <=> 16-Methoxy-2,3-dihydro-3-hydroxytabersonine
KEGG reaction R05856

[Equation]
16-Methoxytabersonine + H2O <=> 16-Methoxy-2,3-dihydro-3-hydroxytabersonine

[Compounds]
* H2O (C00001, H2O)
* 16-Methoxy-2,3-dihydro-3-hydroxytabersonine (C04578, C22H28N2O4)
* 16-Methoxytabersonine (C11675, C22H26N2O3)

[Substrate-product pairs]
* 16-Methoxy-2,3-dihydro-3-hydroxytabersonine / 16-Methoxytabersonine (RC01609)

[Comment]
* enzyme not yet characterized, hydration
